CELA1 (Homo sapiens): relations recorded in Comparative Toxicogenomics Database
This database curates links between chemicals and genes. Its gene-to-gene pairs are inferred by rule, often only because both genes are linked to the same chemical, so the cited papers may not show a direct effect.

CELA1 has its state changed by ABCC1 [PMID 12018890, 23052202, 26598702]; AQP9 [PMID 15336539, 16968895, 19100828, 23563754, 25953102, 26598702]; CSF3 [PMID 22940758, 26598702]; SLC2A1 [PMID 17064664, 26598702].
CELA1 is affected by Arsenic Trioxide [PMID 26598702]; cadmium atom [PMID 24376830]; disodium selenite [PMID 18175754].